Siglecs as Therapeutic Targets in Cancer
Siglecs as Therapeutic Targets in Cancer. Jackwee Lim, et al. Biology (Basel). 2021 Nov;10(11):1178. PMC8615218, F3

Siglec signaling and immune modulatory effect. Upon sialic acid binding, SRC kinases can phosphorylate tyrosine residues found in the cytosolic ITIM/ ITAMs. Within the inhibitory Siglecs, SHP-2 is recruited to the phosphotyrosines and can inhibit Sprouty (Spry). The inhibition of Spry promotes the activation of Ras-ERK signaling and subsequent ERK and Akt-dependent production of reactive oxygen species (ROS) [,]. ROS in sepsis can inactivate SHP-2, resulting in endothelial activation []. Additionally, SHP-2 can activate the NK-κB pathway, leading to inflammation and cellular immune responses []. On the other hand, SHP-1 inhibits the NK-κB pathway and controls cytokine production through the JAK-STAT pathway [,]. SHP-1 is associated with T cell inactivation, whereas SHP-2 is associated with the activation of M1 macrophage phenotype [,]. Suppressor of cytokine signaling 3 (SOCS3) competes with both SHP-1/-2 for phosphorylated ITIMs, thereby inhibiting signaling and resulting in accelerated proteosomal degradation of both Siglec-3 and SOCS3 []. Next, within the inhibitory Siglecs, DAP12 associates with the positively charged residue found in the transmembrane of inhibitory Siglecs. Subsequently, Syk bearing tandem SH2 domains binds to the phosphorylated ITAM-containing DAP12 [], and results in the downstream generation of second messenger, elevated intracellular calcium, and the activation of MAPK/Akt pathways. Notably, Syk can be inhibited by SHP-1 [], and thus modulate the activating and inhibitory signaling of Siglecs.

Text mining of the figure suggests these Homo sapiens genes: SOCS3, SRC, SYK
